Peroxiredoxin-like PRXL2
Organism: Homo sapiens
Source: UniProt family, family

Members (3):
- PRXL2A, PRXL2B, PRXL2C